iACB23LX: Novel high-quality model of A. baumannii ATCC 17978 (BioModels MODEL2309120001): Reactions with no subsystem (part 3 of 9)
Organism: Acinetobacter baumannii ATCC 17978
1331 reactions and 608 genes.

280. 2-Octaprenyl-3-methyl-6-methoxy-1,4-benzoquinol hydroxylase (NADPHl)
   2-Octaprenyl-3-methyl-6-methoxy- 1,4-benzoquinol + H+ + NADPH + O2 => 2-Octaprenyl-3-methyl-5-hydroxy-6-methoxy-1,4-benzoquinol + H2O + NADP+  (cytosol)
   Genes: YP_001083412.1

281. 3-Dimethylubiquinonol 3-methyltransferase, EC 2.1.1.64
   2-Octaprenyl-3-methyl-5-hydroxy-6-methoxy-1,4-benzoquinol + S-Adenosyl-L-methionine => S-Adenosyl-L-homocysteine + H+ + Ubiquinol-8  (cytosol)
   Genes: YP_001083412.1

282. Phosphatidylglycerol transport via ABC system (n-C18:1, periplasm)
   ATP [cytosol] + H2O [cytosol] + Phosphatidylglycerol (dioctadec-11-enoyl, n-C18:1) [cytosol] => ADP [cytosol] + H+ [cytosol] + Phosphatidylglycerol (dioctadec-11-enoyl, n-C18:1) [periplasm] + Phosphate [cytosol]
   Genes: YP_001084564.1 or YP_001084584.1

283. Phospholipase A1 (phosphatidylglycerol, n-C18:1) (periplasm)
   H2O + Phosphatidylglycerol (dioctadec-11-enoyl, n-C18:1) => 2-Acyl-sn-glycero-3-phosphoglycerol (n-C18:1) + H+ + Octadecenoate (n-C18:1)  (periplasm)

284. 2-Acyl-sn-glycero-3-phosphoglycerol (n-C18:1) transporter via facilitated diffusion (periplasm)
   2-Acyl-sn-glycero-3-phosphoglycerol (n-C18:1) [periplasm] => 2-Acyl-sn-glycero-3-phosphoglycerol (n-C18:1) [cytosol]
   Genes: YP_001085162.1

285. Fatty-acid-CoA ligase (octadecenoate transport via vectoral Co-A coupling)
   ATP [cytosol] + CoA [cytosol] + H+ [periplasm] + Octadecenoate (n-C18:1) [periplasm] => AMP [cytosol] + H+ [cytosol] + Octadecenoyl-CoA (n-C18:1CoA) [cytosol] + Diphosphate [cytosol]
   Genes: YP_001084408.1

286. Octadecenoate transport via proton symport
   H+ [periplasm] + Octadecenoate (n-C18:1) [periplasm] => H+ [cytosol] + Octadecenoate (n-C18:1) [cytosol]
   Genes: YP_001083673.1

287. Phospholipase A2 (phosphatidylglycerol, n-C18:1) (periplasm)
   H2O + Phosphatidylglycerol (dioctadec-11-enoyl, n-C18:1) => 1-Acyl-sn-glycero-3-phosphoglycerol (n-C18:1) + H+ + Octadecenoate (n-C18:1)  (periplasm)

288. Lysophospholipase L1  2 acylglycerophosphoglycerol  n C181   periplasm
   1-Acyl-sn-glycero-3-phosphoglycerol (n-C18:1) [periplasm] + H2O [periplasm] + H+ [cytosol] => Glycerophosphoglycerol [periplasm] + H+ [periplasm] + Vaccenic acid [periplasm]
   Genes: YP_001084019.1

289. Sn-glycerol-3-phosphoglycerol transport via ABC system (periplasm)
   ATP [cytosol] + Glycerophosphoglycerol [periplasm] + H2O [cytosol] => ADP [cytosol] + Glycerophosphoglycerol [cytosol] + H+ [cytosol] + Phosphate [cytosol]
   Genes: YP_001084391.1

290. Glycerophosphodiester phosphodiesterase (Glycerophosphoglycerol), EC 3.1.4.46
   Glycerophosphoglycerol + H2O => Glycerol 3-phosphate + Glycerol + H+  (cytosol)

291. Acyl-phosphate:glycerol-3-phosphate acyltransferase (C16:0)
   Glycerol 3-phosphate + Hexadecanoyl-phosphate (n-C16:0) => 1-hexadecanoyl-sn-glycerol 3-phosphate + 2 H+ + Phosphate  (cytosol)

292. 1-hexadecanoyl-sn-glycerol 3-phosphate O-acyltransferase (n-C16:0), EC 2.3.1.51
   1-hexadecanoyl-sn-glycerol 3-phosphate + Palmitoyl-ACP (n-C16:0ACP) => Acyl carrier protein + 1,2-dihexadecanoyl-sn-glycerol 3-phosphate  (cytosol)
   Genes: YP_001083563.1

293. CDP-diacylglycerol synthetase (n-C16:0), EC 2.7.7.41
   CTP + H+ + 1,2-dihexadecanoyl-sn-glycerol 3-phosphate => CDP-1,2-dihexadecanoylglycerol + Diphosphate  (cytosol)
   Genes: YP_001085001.1

294. Phosphatidylglycerol synthase (n-C16:0), EC 2.7.8.5
   CDP-1,2-dihexadecanoylglycerol + Glycerol 3-phosphate => CMP + Phosphatidylglycerophosphate (dihexadecanoyl, n-C16:0)  (cytosol)
   Genes: YP_001083380.1

295. Phosphatidylglycerophosphate transport via ABC system (n-C16:0, periplasm)
   ATP [cytosol] + H2O [cytosol] + Phosphatidylglycerophosphate (dihexadecanoyl, n-C16:0) [cytosol] => ADP [cytosol] + H+ [cytosol] + Phosphatidylglycerophosphate (dihexadecanoyl, n-C16:0) [periplasm] + Phosphate [cytosol]
   Genes: YP_001084564.1 or YP_001084584.1

296. Phosphatidylglycerol phosphate phosphatase (periplasm, n-C16:0), EC 3.1.3.27
   H2O [periplasm] + Phosphatidylglycerophosphate (dihexadecanoyl, n-C16:0) [periplasm] => Phosphatidylglycerol (dihexadecanoyl, n-C16:0) [periplasm] + Phosphate [periplasm] + H+ [cytosol]

297. Phospholipase A1 (phosphatidylglycerol, n-C16:0) (periplasm)
   H2O + Phosphatidylglycerol (dihexadecanoyl, n-C16:0) => 2-Acyl-sn-glycero-3-phosphoglycerol (n-C16:0) + H+ + Hexadecanoate (n-C16:0)  (periplasm)

298. 2-Acyl-sn-glycero-3-phosphoglycerol (n-C16:0) transporter via facilitated diffusion (periplasm)
   2-Acyl-sn-glycero-3-phosphoglycerol (n-C16:0) [periplasm] => 2-Acyl-sn-glycero-3-phosphoglycerol (n-C16:0) [cytosol]
   Genes: YP_001085162.1

299. Fatty-acid-CoA ligase (hexadecanoate transport via vectoral Co-A coupling)
   ATP [cytosol] + CoA [cytosol] + H+ [periplasm] + Hexadecanoate (n-C16:0) [periplasm] => AMP [cytosol] + H+ [cytosol] + Palmitoyl-CoA (n-C16:0CoA) [cytosol] + Diphosphate [cytosol]
   Genes: YP_001084408.1

300. Acyl-CoA dehydrogenase (hexadecanoyl-CoA)
   NAD+ + Palmitoyl-CoA (n-C16:0CoA) <=> H+ + Trans-Hexadec-2-enoyl-CoA + NADH  (cytosol)
   Genes: YP_001086010.1

301. 3 hydroxyacyl Coa dehydratase   3R  3 hydroxyhexadecanoyl CoA
   3 Hydroxyhexadecanoyl CoA <=> H2O + Trans-Hexadec-2-enoyl-CoA + 4 H+  (cytosol)
   Genes: YP_001084847.1

302. Palmitoyl CoA desaturase  n C160CoA   n C161CoA, EC 1.14.19.1
   H+ + NADPH + O2 + Palmitoyl-CoA (n-C16:0CoA) => 2 H2O + Hexadecenoyl-CoA (n-C16:1CoA) + NADP+  (cytosol)
   Genes: YP_001083138.1 or YP_001085889.1

303. Phosphatidylglycerol phosphate phosphatase (n-C16:0), EC 3.1.3.27
   H2O + Phosphatidylglycerophosphate (dihexadecanoyl, n-C16:0) => Phosphatidylglycerol (dihexadecanoyl, n-C16:0) + Phosphate + H+  (cytosol)
   Genes: YP_001083551.1 or YP_001085749.1 or YP_001086383.1

304. PG160 desaturase  pg C160  pg C161d9
   2 H+ + 2 NADPH + 2 O2 + Phosphatidylglycerol (dihexadecanoyl, n-C16:0) => 4 H2O + 2 NADP+ + Phosphatidylglycerol (dihexadec-9-enoyl, n-C16:1)  (cytosol)

305. Phosphatidylglycerol transport via ABC system (n-C16:0, periplasm)
   ATP [cytosol] + H2O [cytosol] + Phosphatidylglycerol (dihexadecanoyl, n-C16:0) [cytosol] => ADP [cytosol] + H+ [cytosol] + Phosphatidylglycerol (dihexadecanoyl, n-C16:0) [periplasm] + Phosphate [cytosol]
   Genes: YP_001084564.1 or YP_001084584.1

306. Phosphatidylserine syntase (n-C16:0), EC 2.7.8.8
   CDP-1,2-dihexadecanoylglycerol + L-Serine => CMP + 2 H+ + Phosphatidylserine (dihexadecanoyl, n-C16:0)  (cytosol)
   Genes: YP_001086019.1

307. Phosphatidylserine decarboxylase (n-C16:0), EC 4.1.1.65
   2 H+ + Phosphatidylserine (dihexadecanoyl, n-C16:0) => CO2 + Phosphatidylethanolamine (dihexadecanoyl, n-C16:0)  (cytosol)
   Genes: YP_001086369.1

308. Phosphatidylethanolamine transport via ABC system (n-C16:0, periplasm)
   ATP [cytosol] + H2O [cytosol] + Phosphatidylethanolamine (dihexadecanoyl, n-C16:0) [cytosol] => ADP [cytosol] + H+ [cytosol] + Phosphatidylethanolamine (dihexadecanoyl, n-C16:0) [periplasm] + Phosphate [cytosol]
   Genes: YP_001084564.1 or YP_001084584.1

309. Phospholipase A1 (phosphatidylethanolamine, n-C16:0) (periplasm), EC 3.1.1.32
   H2O + Phosphatidylethanolamine (dihexadecanoyl, n-C16:0) => 2-Acyl-sn-glycero-3-phosphoethanolamine (n-C16:0) + H+ + Hexadecanoate (n-C16:0)  (periplasm)

310. 2-Acyl-sn-glycero-3-phosphoethanolamine (n-C16:0) transporter via facilitated diffusion (periplasm)
   2-Acyl-sn-glycero-3-phosphoethanolamine (n-C16:0) [periplasm] => 2-Acyl-sn-glycero-3-phosphoethanolamine (n-C16:0) [cytosol]
   Genes: YP_001085162.1

311. 2 acyl acyl carrier protein glycerophospho glycerol acyltransferase  n C160
   2-Acyl-sn-glycero-3-phosphoethanolamine (n-C16:0) + Palmitoyl-ACP (n-C16:0ACP) => Acyl carrier protein + Phosphatidylethanolamine (dihexadecanoyl, n-C16:0)  (cytosol)
   Genes: YP_001085162.1

312. Phosphatidate transport via ABC system (n-C16:0, periplasm)
   ATP [cytosol] + H2O [cytosol] + 1,2-dihexadecanoyl-sn-glycerol 3-phosphate [cytosol] => ADP [cytosol] + H+ [cytosol] + 1,2-dihexadecanoyl-sn-glycerol 3-phosphate [periplasm] + Phosphate [cytosol]
   Genes: YP_001084564.1 or YP_001084584.1

313. Phosphatidate phosphatase (periplasmic, n-C16:0), EC 3.1.3.4
   H2O + 1,2-dihexadecanoyl-sn-glycerol 3-phosphate => 1,2-Diacyl-sn-glycerol (dihexadecanoyl, n-C16:0) + Phosphate  (periplasm)

314. 1,2 diacylglycerol transport via flipping (periplasm to cytoplasm, n-C16:0)
   1,2-Diacyl-sn-glycerol (dihexadecanoyl, n-C16:0) [periplasm] => 1,2-Diacyl-sn-glycerol (dihexadecanoyl, n-C16:0) [cytosol]

315. Diacylglycerol kinase (n-C16:0), EC 2.7.1.107
   1,2-Diacyl-sn-glycerol (dihexadecanoyl, n-C16:0) + ATP => ADP + H+ + 1,2-dihexadecanoyl-sn-glycerol 3-phosphate  (cytosol)
   Genes: YP_001085681.1

316. Acyl-phosphate:glycerol-3-phosphate acyltransferase (C18:1)
   Glycerol 3-phosphate + Octadecanoyl-phosphate (n-C18:1) => 1-octadec-11-enoyl-sn-glycerol 3-phosphate + H+ + Phosphate  (cytosol)

317. 1-octadec-7-enoyl-sn-glycerol 3-phosphate O-acyltransferase (n-C18:1), EC 2.3.1.51
   1-octadec-11-enoyl-sn-glycerol 3-phosphate + Cis-octadec-11-enoyl-[acyl-carrier protein] (n-C18:1) => Acyl carrier protein + 1,2-dioctadec-11-enoyl-sn-glycerol 3-phosphate  (cytosol)

318. CDP-diacylglycerol synthetase (n-C18:1), EC 2.7.7.41
   CTP + 1,2-dioctadec-11-enoyl-sn-glycerol 3-phosphate => CDP-1,2-dioctadec-11-enoylglycerol + Diphosphate  (cytosol)

319. Phosphatidylglycerol synthase (n-C18:1), EC 2.7.8.5
   CDP-1,2-dioctadec-11-enoylglycerol + Glycerol 3-phosphate + 2 H+ => CMP + Phosphatidylglycerophosphate (dioctadec-11-enoyl, n-C18:1)  (cytosol)

320. Phosphatidylglycerophosphate transport via ABC system (n-C18:1, periplasm)
   ATP [cytosol] + H2O [cytosol] + Phosphatidylglycerophosphate (dioctadec-11-enoyl, n-C18:1) [cytosol] => ADP [cytosol] + H+ [cytosol] + Phosphatidylglycerophosphate (dioctadec-11-enoyl, n-C18:1) [periplasm] + Phosphate [cytosol]
   Genes: YP_001084564.1 or YP_001084584.1

321. Phosphatidylglycerol phosphate phosphatase (periplasm, n-C18:1), EC 3.1.3.27
   H2O [periplasm] + Phosphatidylglycerophosphate (dioctadec-11-enoyl, n-C18:1) [periplasm] => Phosphatidylglycerol (dioctadec-11-enoyl, n-C18:1) [periplasm] + Phosphate [periplasm] + 3 H+ [cytosol]

322. Phosphatidylserine syntase (n-C18:1), EC 2.7.8.8
   CDP-1,2-dioctadec-11-enoylglycerol + L-Serine => CMP + Phosphatidylserine (dioctadec-11-enoyl, n-C18:1)  (cytosol)

323. Phosphatidylserine decarboxylase (n-C18:1), EC 4.1.1.65
   Phosphatidylserine (dioctadec-11-enoyl, n-C18:1) => CO2 + Phosphatidylethanolamine (dioctadec-11-enoyl, n-C18:1)  (cytosol)

324. Phosphatidylethanolamine transport via ABC system (n-C18:1, periplasm)
   ATP [cytosol] + H2O [cytosol] + Phosphatidylethanolamine (dioctadec-11-enoyl, n-C18:1) [cytosol] => ADP [cytosol] + H+ [cytosol] + Phosphatidylethanolamine (dioctadec-11-enoyl, n-C18:1) [periplasm] + Phosphate [cytosol]
   Genes: YP_001084564.1 or YP_001084584.1

325. Phospholipase A1 (phosphatidylethanolamine, n-C18:1) (periplasm)
   H2O + Phosphatidylethanolamine (dioctadec-11-enoyl, n-C18:1) => 2-Acyl-sn-glycero-3-phosphoethanolamine (n-C18:1) + H+ + Octadecenoate (n-C18:1)  (periplasm)

326. 2-Acyl-sn-glycero-3-phosphoethanolamine (n-C18:1) transporter via facilitated diffusion (periplasm)
   2-Acyl-sn-glycero-3-phosphoethanolamine (n-C18:1) [periplasm] => 2-Acyl-sn-glycero-3-phosphoethanolamine (n-C18:1) [cytosol]
   Genes: YP_001085162.1

327. 2 acyl acyl carrier protein glycerophospho glycerol acyltransferase  n C160
   2-Acyl-sn-glycero-3-phosphoethanolamine (n-C18:1) + Cis-octadec-11-enoyl-[acyl-carrier protein] (n-C18:1) => Acyl carrier protein + Phosphatidylethanolamine (dioctadec-11-enoyl, n-C18:1)  (cytosol)
   Genes: YP_001085162.1

328. Phospholipase A2 (phosphatidylethanolamine, n-C18:1) (periplasm)
   H2O + Phosphatidylethanolamine (dioctadec-11-enoyl, n-C18:1) => 1-Acyl-sn-glycero-3-phosphoethanolamine (n-C18:1) + H+ + Octadecenoate (n-C18:1)  (periplasm)

329. Lysophospholipase L1  2 acylglycerophosphoethanolamine  n C181   periplasm
   1-Acyl-sn-glycero-3-phosphoethanolamine (n-C18:1) [periplasm] + H2O [periplasm] + H+ [cytosol] => Sn-Glycero-3-phosphoethanolamine [periplasm] + H+ [periplasm] + Vaccenic acid [periplasm]
   Genes: YP_001084019.1

330. Sn-glycerol-3-phosphoethanolamine transport via ABC system (periplasm)
   ATP [cytosol] + Sn-Glycero-3-phosphoethanolamine [periplasm] + H2O [cytosol] => ADP [cytosol] + Sn-Glycero-3-phosphoethanolamine [cytosol] + H+ [cytosol] + Phosphate [cytosol]
   Genes: YP_001084391.1

331. Fatty acid CoA ligase  octadecenoate transport via vectoral Co A coupling
   ATP [cytosol] + CoA [cytosol] + H+ [periplasm] + Vaccenic acid [periplasm] => AMP [cytosol] + 2 H+ [cytosol] + Diphosphate [cytosol] + Vaccenyl coenzyme A [cytosol]

332. Acyl CoA dehydrogenase  vaccenyl CoA
   FAD + Vaccenyl coenzyme A + 2 H+ <=> FADH2 + Trans cis octadeca 2 11 dienoyl CoA  (cytosol)

333. 3 hydroxyacyl CoA dehydratase  3 hydroxy  11Z  octadecenyl CoA
   3 hydroxy 11Z octadecenyl CoA <=> H2O + Trans cis octadeca 2 11 dienoyl CoA  (cytosol)

334. Phosphatidate transport via ABC system (n-C18:1, periplasm)
   ATP [cytosol] + H2O [cytosol] + 1,2-dioctadec-11-enoyl-sn-glycerol 3-phosphate [cytosol] => ADP [cytosol] + H+ [cytosol] + 1,2-dioctadec-11-enoyl-sn-glycerol 3-phosphate [periplasm] + Phosphate [cytosol]
   Genes: YP_001084564.1 or YP_001084584.1

335. Phospholipase A2 (phosphatidate, n-C18:1) (periplasm)
   H2O + 1,2-dioctadec-11-enoyl-sn-glycerol 3-phosphate => 1-octadec-11-enoyl-sn-glycerol 3-phosphate + H+ + Octadecenoate (n-C18:1)  (periplasm)

336. Lysophospholipase L1 (2-acylglycerophosphotidate, n-C18:1) (periplasm)
   1-octadec-11-enoyl-sn-glycerol 3-phosphate [periplasm] + H2O [periplasm] => Glycerol 3-phosphate [periplasm] + H+ [periplasm] + Octadecenoate (n-C18:1) [periplasm] + H+ [cytosol]

337. Sn-Glycerol 3-phosphate transport via ABC system (periplasm), EC 3.6.3.20
   ATP [cytosol] + Glycerol 3-phosphate [periplasm] + H2O [cytosol] => ADP [cytosol] + Glycerol 3-phosphate [cytosol] + H+ [cytosol] + Phosphate [cytosol]
   Genes: YP_001084391.1

338. Glycerol-3-phosphate acyltransferase (C16:0), EC 2.3.1.15
   Glycerol 3-phosphate + Palmitoyl-ACP (n-C16:0ACP) => 1-hexadecanoyl-sn-glycerol 3-phosphate + Acyl carrier protein  (cytosol)
   Genes: YP_001083859.1

339. Glycerol-3-phosphate acyltransferase (C18:1), EC 2.3.1.15
   Glycerol 3-phosphate + Cis-octadec-11-enoyl-[acyl-carrier protein] (n-C18:1) + H+ => 1-octadec-11-enoyl-sn-glycerol 3-phosphate + Acyl carrier protein  (cytosol)
   Genes: YP_001083859.1

340. Glycerol 3 phosphate dehydrogenase  menaquinone 7
   Glycerol 3-phosphate + Menaquinone 7 => Dihydroxyacetone phosphate + Menaquinol 7  (cytosol)
   Genes: YP_001085687.2

341. Nitrate reductase
   2 H+ [cytosol] + Menaquinol 7 [cytosol] + Nitrate [cytosol] => H2O [cytosol] + 2 H+ [extracellular space] + Menaquinone 7 [cytosol] + Nitrite [cytosol]
   Genes: YP_001085033.1

342. Glycerol-3-phosphate dehydrogenase (ubiquinone-8)
   Glycerol 3-phosphate + Ubiquinone-8 => Dihydroxyacetone phosphate + Ubiquinol-8  (cytosol)
   Genes: YP_001085687.2

343. Acyl-(acyl carrier protein):phosphate acyltransferase (C18:1)
   2 H+ + Cis-octadec-11-enoyl-[acyl-carrier protein] (n-C18:1) + Phosphate => Acyl carrier protein + Octadecanoyl-phosphate (n-C18:1)  (cytosol)
   Genes: YP_001083859.1

344. Acyl-(acyl carrier protein):phosphate acyltransferase (C16:0)
   2 H+ + Palmitoyl-ACP (n-C16:0ACP) + Phosphate => Acyl carrier protein + Hexadecanoyl-phosphate (n-C16:0)  (cytosol)
   Genes: YP_001083859.1

345. 3-oxoacyl-[acyl-carrier-protein] synthase (n-C18:0), EC 2.3.1.41
   H+ + Malonyl-[acyl-carrier protein] + Palmitoyl-ACP (n-C16:0ACP) => 3-Oxooctadecanoyl-[acyl-carrier protein] + Acyl carrier protein + CO2  (cytosol)
   Genes: YP_001083175.1 or YP_001083897.1

346. 3-oxoacyl-[acyl-carrier-protein] reductase (n-C18:0), EC 1.1.1.100
   3-Oxooctadecanoyl-[acyl-carrier protein] + H+ + NADPH => (R)-3-Hydroxyoctadecanoyl-[acyl-carrier protein] + NADP+  (cytosol)
   Genes: YP_001083858.1 or YP_001085090.1 or YP_001084439.1 or YP_001084887.1

347. Acylphosphatase (C14:0)
   H2O + Tetradecanoyl-phosphate (n-C14:0) => 3 H+ + Phosphate + Tetradecanoate (n-C14:0)  (cytosol)

348. Endotoxin Synthesis, EC 2.3.1.243
   KDO(2)-lipid IV(A) with laurate + Myristoyl-ACP (n-C14:0ACP) + 6 H+ => Acyl carrier protein + KDO(2)-lipid (_c  (cytosol)
   Genes: YP_001085628.1

349. R hydroxy acyl CoA thioesterase  C140
   (R)-3-hydroxytetradecanoyl-coa + H2O => 3 Hydroxytetradecanoic acid + CoA  (cytosol)
   Genes: YP_001086089.1

350. R 3 Hydroxyacid Acyl CoA Synthetase  C140
   3 Hydroxytetradecanoic acid + ATP + CoA => (R)-3-hydroxytetradecanoyl-coa + AMP + Diphosphate + H+  (cytosol)

351. 3-methylbutanoic acid transport via diffusion (extracellular to periplasm)
   3-Methylbutanoic acid [extracellular space] <=> 3-Methylbutanoic acid [periplasm]
   Genes: YP_001083918.1 or YP_001084067.1

352. Na+/Isovalerate symport (periplasm)
   3-Methylbutanoic acid [periplasm] + Sodium [periplasm] => 3-Methylbutanoic acid [cytosol] + Sodium [cytosol]

353. Isovaleryl CoA synthetase
   3-Methylbutanoic acid + ATP + CoA => AMP + Isovaleryl-CoA + Diphosphate  (cytosol)
   Genes: YP_001084408.1

354. 2-oxoisovalerate dehydrogenase (acylating; 4-methyl-2-oxopentaoate), EC 1.2.1.25
   4-Methyl-2-oxopentanoate + CoA + NAD+ <=> CO2 + Isovaleryl-CoA + NADH  (cytosol)

355. 3OXOADPt LPAREN ex RPAREN
   3-Oxoadipate [extracellular space] <=> 3-Oxoadipate [periplasm]

356. 3OXOADPt LPAREN pp RPAREN
   3-Oxoadipate [periplasm] + H+ [periplasm] => 3-Oxoadipate [cytosol] + H+ [cytosol]
   Genes: YP_001084753.1

357. Protocatechuate outher membrane transport
   3,4-Dihydroxybenzoate [extracellular space] <=> 3,4-Dihydroxybenzoate [periplasm]
   Genes: YP_001084510.1

358. 3,4DHBZ1t LPAREN pp RPAREN
   3,4-Dihydroxybenzoate [periplasm] + H+ [periplasm] => 3,4-Dihydroxybenzoate [cytosol] + H+ [cytosol]
   Genes: YP_001084917.1

359. 4-hydroxybenzaldehyde transport via diffusion (extracellular to periplasm)
   4-Hydroxybenzaldehyde [extracellular space] <=> 4-Hydroxybenzaldehyde [periplasm]
   Genes: YP_001083918.1 or YP_001084067.1

360. 4-Hydroxybenzoate transport (extracellular)
   4-Hydroxybenzoate [extracellular space] <=> 4-Hydroxybenzoate [periplasm]
   Genes: YP_001083918.1 or YP_001084067.1

361. UHBZ1t LPAREN pp RPAREN
   4-Hydroxybenzoate [periplasm] + H+ [periplasm] => 4-Hydroxybenzoate [cytosol] + H+ [cytosol]
   Genes: YP_001084917.1

362. 4-hydroxybenzoate transport out via antiporter
   4-Hydroxybenzoate [cytosol] + H+ [periplasm] => 4-Hydroxybenzoate [periplasm] + H+ [cytosol]
   Genes: YP_001083383.1 and YP_001083384.1

363. Hydroxybenzoate octaprenyltransferase, EC 2.5.1.39
   4-Hydroxybenzoate + All-trans-Octaprenyl diphosphate => 3-Octaprenyl-4-hydroxybenzoate + Diphosphate + H+  (cytosol)
   Genes: YP_001085370.1

364. Octaprenyl-hydroxybenzoate decarboxylase, EC 4.1.1.98
   3-Octaprenyl-4-hydroxybenzoate + H+ => 2-Octaprenylphenol + CO2  (cytosol)

365. 2-Octaprenylphenol hydroxylase
   2-Octaprenylphenol + 0.5 O2 => 2-Octaprenyl-6-hydroxyphenol  (cytosol)
   Genes: YP_001083410.1 or YP_001085174.1

366. rxn03394
   2-Octaprenylphenol + O2 + NADPH + H+ => 2-Octaprenyl-6-hydroxyphenol + NADP+ + H2O  (cytosol)
   Genes: YP_001084075.1

367. Cis 4 hydroxy L proline transport  extracellular
   Cis 4 Hydroxy D proline [extracellular space] <=> Cis 4 Hydroxy D proline [periplasm]

368. Cis 4 Hydroxy D proline transport via ABC system
   Cis 4 Hydroxy D proline [periplasm] + ATP [cytosol] + H2O [cytosol] => Cis 4 Hydroxy D proline [cytosol] + ADP [cytosol] + H+ [cytosol] + Phosphate [cytosol]
   Genes: YP_001084363.1

369. 4 hydroxyproline epimerase
   Trans 4 Hydroxy L proline <=> Cis 4 Hydroxy D proline  (cytosol)

370. Trans 4 hydroxy L proline transport  extracellular
   Trans 4 Hydroxy L proline [extracellular space] <=> Trans 4 Hydroxy L proline [periplasm]

371. Trans 4 Hydroxy D proline transport via ABC system
   Trans 4 Hydroxy L proline [periplasm] + ATP [cytosol] + H2O [cytosol] => Trans 4 Hydroxy L proline [cytosol] + ADP [cytosol] + H+ [cytosol] + Phosphate [cytosol]
   Genes: YP_001084363.1

372. 4-Hydroxy-L-threonine kinase, EC 2.7.1
   4-Hydroxy-L-threonine + ATP => ADP + H+ + O-Phospho-4-hydroxy-L-threonine  (cytosol)

373. Pyridoxine 5'-phosphate synthase
   1-deoxy-D-xylulose 5-phosphate + NAD+ + O-Phospho-4-hydroxy-L-threonine => CO2 + 2 H2O + H+ + NADH + Pyridoxine 5'-phosphate + Phosphate  (cytosol)

374. 4-(phosphonooxy)threonine:NAD oxidoreductase
   O-Phospho-4-hydroxy-L-threonine + NAD+ + H+ => 3-Amino-2-oxopropyl phosphate; + NADH + CO2  (cytosol)
   Genes: YP_001086002.1

375. 5 dehydro 4 deoxyglucarate dehydratase   decarboxylating
   5-Dehydro-4-deoxy-D-glucarate + H+ => 2 5 Dioxopentanoate + CO2 + H2O  (cytosol)
   Genes: YP_001084133.1

376. 5'-deoxyadenosine nuclosidase
   5'-Deoxyadenosine + H2O => 5'-deoxyribose + Adenine  (cytosol)

377. 5-Deoxy-D-ribose transport by diffusion
   5'-deoxyribose [cytosol] => 5'-deoxyribose [extracellular space]

378. Purine-nucleoside phosphorylase (Deoxyadenosine)
   Deoxyadenosine + Phosphate <=> 2-Deoxy-D-ribose 1-phosphate + Adenine  (cytosol)

379. Nicotinic acid transport
   6-Hydroxynicotinate [extracellular space] <=> 6-Hydroxynicotinate [periplasm]

380. 6 Hydroxy Nicotinic acid transport via proton symport  periplasm
   6-Hydroxynicotinate [periplasm] + H+ [periplasm] => 6-Hydroxynicotinate [cytosol] + H+ [cytosol]
   Genes: YP_001084002.1

381. 4-aminobutyrate transport via diffusion (extracellular to periplasm)
   4-Aminobutanoate [extracellular space] <=> 4-Aminobutanoate [periplasm]

382. 4-aminobutyrate transport in via proton symport (periplasm)
   4-Aminobutanoate [periplasm] + H+ [periplasm] => 4-Aminobutanoate [cytosol] + H+ [cytosol]
   Genes: YP_001085260.1 or YP_001086274.1

383. Acetoacetate transport via proton symport  (periplasm)
   Acetoacetate [periplasm] + H+ [periplasm] => Acetoacetate [cytosol] + H+ [cytosol]
   Genes: YP_001084759.1

384. N-Acetyl-D-glucosamine transport via PEP:Pyr PTS
   N-Acetyl-D-glucosamine [extracellular space] + Phosphoenolpyruvate [cytosol] => N-Acetyl-D-glucosamine 6-phosphate [cytosol] + Pyruvate [cytosol]
   Genes: YP_001083470.1 or (YP_001083470.1 and YP_001083642.1)

385. N-Acetyl-D-glucosamine transport via diffusion (extracellular to periplasm)
   N-Acetyl-D-glucosamine [extracellular space] <=> N-Acetyl-D-glucosamine [periplasm]

386. N-Acetyl-D-glucosamine transport via PEP:Pyr PTS  (periplasm)
   N-Acetyl-D-glucosamine [periplasm] + Phosphoenolpyruvate [cytosol] => N-Acetyl-D-glucosamine 6-phosphate [cytosol] + Pyruvate [cytosol]
   Genes: YP_001083470.1

387. N-acetyl-D-mannosamine transport via PTS
   N-Acetyl-D-mannosamine [extracellular space] + Phosphoenolpyruvate [cytosol] => N-Acetyl-D-mannosamine 6-phosphate [cytosol] + Pyruvate [cytosol]
   Genes: YP_001083470.1 and YP_001083642.1

388. Acyl CoA dehydrogenase  decanoyl CoA, EC 1.3.99.3
   Decanoyl CoA + NAD+ <=> Trans-Dec-2-enoyl-CoA + H+ + NADH  (cytosol)
   Genes: YP_001086010.1

389. 3 hydroxyacyl Coa dehydratase   3R  3 hydroxydecanoyl CoA
   (R)-Hydroxydecanoyl-CoA <=> Trans-Dec-2-enoyl-CoA + H2O  (cytosol)
   Genes: YP_001084847.1

390. Cisaconitat transport via diffusion extracellular to periplasm
   Cis-Aconitate [extracellular space] <=> Cis-Aconitate [periplasm]
   Genes: YP_001084139.1

391. Cisaconitate transport periplasm
   Cis-Aconitate [periplasm] => Cis-Aconitate [cytosol]

392. Acetate transport via diffusion (extracellular to periplasm)
   Acetate [extracellular space] <=> Acetate [periplasm]
   Genes: YP_001083918.1 or YP_001084067.1

393. Na+/Acetate symport (periplasm)
   Acetate [periplasm] + Sodium [periplasm] => Acetate [cytosol] + Sodium [cytosol]
   Genes: YP_001086291.1

394. Adenosine transport via diffusion (extracellular to periplasm)
   Adenosine [extracellular space] <=> Adenosine [periplasm]
   Genes: YP_001086346.1

395. AEP transport via diffusion extracellular to periplasm
   2-Aminoethylphosphonate [extracellular space] <=> 2-Aminoethylphosphonate [periplasm]

396. AEP transport via ABC system periplasm
   2-Aminoethylphosphonate [periplasm] + ATP [cytosol] + H2O [cytosol] => 2-Aminoethylphosphonate [cytosol] + ADP [cytosol] + H+ [cytosol] + Phosphate [cytosol]
   Genes: YP_001084389.1 and YP_001084392.1

397. 2 oxoglutarate reversible transport via symport
   2-Oxoglutarate [extracellular space] + H+ [extracellular space] => 2-Oxoglutarate [cytosol] + H+ [cytosol]
   Genes: YP_001085689.1

398. Alpha-ketoglutarate transport via diffusion (extracellular to periplasm)
   2-Oxoglutarate [extracellular space] <=> 2-Oxoglutarate [periplasm]

399. 2-oxoglutarate reversible transport via symport (periplasm)
   2-Oxoglutarate [periplasm] + H+ [periplasm] => 2-Oxoglutarate [cytosol] + H+ [cytosol]
   Genes: YP_001084753.1

400. Alanine-Sodium symporter
   L-Alanine [extracellular space] + Sodium [extracellular space] => L-Alanine [cytosol] + Sodium [cytosol]
   Genes: YP_001085807.1 or YP_001086449.1

401. L-alanine transport via diffusion (extracellular to periplasm)
   L-Alanine [extracellular space] <=> L-Alanine [periplasm]

402. L-alanine transport in via proton symport (periplasm)
   L-Alanine [periplasm] + H+ [periplasm] => L-Alanine [cytosol] + H+ [cytosol]
   Genes: YP_001085652.1

403. Alcohol dehydrogenase (L-lactaldehyde), EC 1.1.1.21, 1.1.1.6, 1.1.1.78
   L-Lactaldehyde + NAD+ <=> H+ + Methylglyoxal + NADH  (cytosol)

404. Aldehyde dehydrogenase  indole 3 acetaldehyde  NADP, EC 1.2.1.5
   H2O + Indole 3 acetaldehyde + NADP+ => 2 H+ + Indole 3 acetate + NADPH  (cytosol)
   Genes: YP_001083991.1 or YP_001085131.1 or YP_001085472.1

405. Indole 3 acetic acid export  periplasm
   H+ [periplasm] + Indole 3 acetate [cytosol] => H+ [cytosol] + Indole 3 acetate [periplasm]
   Genes: YP_001085761.1

406. Indole 3 acetate transport  exterior
   Indole 3 acetate [periplasm] <=> Indole 3 acetate [extracellular space]

407. Allantoin transport via diffusion (extracellular to periplasm)
   Allantoin [extracellular space] <=> Allantoin [periplasm]

408. Allantoin transport in via proton symport (periplasm)
   Allantoin [periplasm] + H+ [periplasm] => Allantoin [cytosol] + H+ [cytosol]
   Genes: YP_001084477.1

409. Allantoinase, EC 3.5.2.5
   Allantoin + H2O => Allantoate + H+  (cytosol)
   Genes: YP_001086342.1

410. ATAH_1
   Allantoate + H2O <=> (-)-Ureidoglycolate + Urea  (cytosol)
   Genes: YP_001084402.1

411. Urease
   H2O + Urea => CO2 + 2 Ammonia  (cytosol)
   Genes: YP_001084045.1 and YP_001084049.2 and YP_001084051.1

412. Allantoin racemase
   Allantoin (alltn__R_c) <=> Allantoin (alltn_c)  (cytosol)

413. Aldose reductase (acetol)
   Acetol cytosol + H+ + NADH => (R)-Propane-1,2-diol + NAD+  (cytosol)

414. Assumed Passive Diffusion into Extracellular Space
   (R)-Propane-1,2-diol [cytosol] <=> (R)-Propane-1,2-diol [extracellular space]

415. GlcNAc-anhMurNAc transport via diffusion (extracellular to periplasm)
   N-Acetyl-D-glucosamine(anhydrous)N-Acetylmuramic acid [extracellular space] <=> N-Acetyl-D-glucosamine(anhydrous)N-Acetylmuramic acid [periplasm]

416. GlcNAc-anhMurNAc transport in via proton symport (periplasm)
   N-Acetyl-D-glucosamine(anhydrous)N-Acetylmuramic acid [periplasm] + H+ [periplasm] => N-Acetyl-D-glucosamine(anhydrous)N-Acetylmuramic acid [cytosol] + H+ [cytosol]
   Genes: YP_001085447.1 or YP_001085769.1

417. N-Acetyl-D-glucosamine(anhydrous)N-Acetylmuramyl beta -1,4-N-acetylglucosaminidase
   N-Acetyl-D-glucosamine(anhydrous)N-Acetylmuramic acid + H2O => N-Acetyl-D-glucosamine + 1,6-anhydrous-N-Acetylmuramate  (cytosol)

418. 1,6-anhydrous-N-Acetylmuramate kinase
   1,6-anhydrous-N-Acetylmuramate + ATP + H2O => N-acetylmuramate 6-phosphate + ADP + H+  (cytosol)
   Genes: YP_001083112.1

419. Ap4A synthetase, EC 2.7.7
   2 ATP + H+ => P1,P4-Bis(5'-adenosyl) tetraphosphate + Diphosphate  (cytosol)

420. ARBT6Pt
   Arbutin 6-phosphate [extracellular space] <=> Arbutin 6-phosphate [cytosol]

421. Arbutin transport via PEPPyr PTS
   Arbutin [extracellular space] + Phosphoenolpyruvate [cytosol] => Arbutin 6-phosphate [cytosol] + Pyruvate [cytosol]
   Genes: YP_001083470.1 or (YP_001083470.1 and YP_001083642.1)